Pathway figure: Drosophila as a Model for Human Viral Neuroinfections
Paper: Drosophila as a Model for Human Viral Neuroinfections. Ilena Benoit, et al. Cells. 2022 Sep;11(17):2685. PMC9454636, F2
Text mining of the figure suggests these Homo sapiens genes: AGO2, IRF3, IRF7

Caption: Comparison of Drosophila and human Jak/STAT and RNAi signalling cascades. Basic diagram of Jak-STAT signalling in Drosophila versus humans (top). Likewise, simplified diagrams of RNAi signalling in Drosophila versus RNAi and RIG-like receptor (RLR) signalling in humans (bottom). Homologies between fly and human signalling proteins are shown through similar colour and shape. A detailed description of each pathway and its key proteins is included in the main text. Note that not all known signalling proteins and adaptors are included in the diagram for the sake of simplicity.
